Casini2022 - genome scale metabolic model (iMTD22IC) of Methanothermobacter thermautotrophicus Delta H (BioModels MODEL2211290001): NAD/NADP biosynthesis
Organism: Methanothermobacter thermautotrophicus str. Delta H
21 reactions and 11 genes.

1. NadX: aspartate dehydrogenase (NAD) (ASPO2), EC 1.4.1.21
   L-Aspartate + NAD+ -> Intracellular proton, H+_c + Iminoaspartate, 2-iminobutanedioate, 2-iminosuccinate + NADH  (cytosol)
   Genes: ISG35_04605

2. NadC: Nicotinate-nucleotide diphosphorylase (carboxylating) (NNDPR), EC 2.4.2.19
   Intracellular proton, H+_c + 5-Phospho-alpha-D-ribose 1-diphosphate + quinolinate, Pyridine-2,3-dicarboxylate <-> carbon dioxide + Nicotinate D-ribonucleotide + Diphosphate  (cytosol)
   Genes: ISG35_08785

3. NadD: Nicotinate-nucleotide adenylyltransferase (NNATr), EC 2.7.7.1
   ATP + Nicotinate D-ribonucleotide -> Deamino-NAD+, Nicotinic acid adenine dinucleotide + Diphosphate  (cytosol)
   Genes: ISG35_00660

4. NadE: NAD synthase (nh3) (NADS1), EC 6.3.1.5
   ATP + Deamino-NAD+, Nicotinic acid adenine dinucleotide + Ammonia -> AMP + 2 Intracellular proton, H+_c + NAD+ + Diphosphate  (cytosol)
   Genes: ISG35_07210

5. NadK: NAD kinase (CTP) (NADK6), EC 2.7.1.23
   Cytidine triphosphate + NAD+ <-> Cytidine diphosphate + Intracellular proton, H+_c + NADP+, coenzyme II  (cytosol)
   Genes: ISG35_04100

6. NadK: NAD kinase (UTP) (NADK7), EC 2.7.1.23
   UTP, Uridine 5'-triphosphate, Uridine triphosphate + NAD+ <-> UDP, Uridine 5'-diphosphate + Intracellular proton, H+_c + NADP+, coenzyme II  (cytosol)
   Genes: ISG35_04100

7. Thioredoxin reductase (NADPH) (TRDR), EC 1.8.1.9
   Intracellular proton, H+_c + NADPH + Oxidized thioredoxin <-> NADP+, coenzyme II + Reduced thioredoxin  (cytosol)
   Genes: ISG35_03300

8. NadX: aspartate dehydrogenase (NADP) (ASPO2y), EC 1.4.1.21
   L-Aspartate + NADP+, coenzyme II -> Intracellular proton, H+_c + Iminoaspartate, 2-iminobutanedioate, 2-iminosuccinate + NADPH  (cytosol)
   Genes: ISG35_04605

9. NadA: Quinolinate synthase (QULNS), EC 2.5.1.72
   Glycerone phosphate, Dihydroxyacetone phosphate + Iminoaspartate, 2-iminobutanedioate, 2-iminosuccinate -> 2 water + Phosphate + quinolinate, Pyridine-2,3-dicarboxylate + Intracellular proton, H+_c  (cytosol)
   Genes: ISG35_08760

10. Nicotinate D-ribonucleotide phosphohydrolase (NICRNSS), EC 3.1.3.5
   water + Nicotinate D-ribonucleotide <-> Phosphate + Nicotinate D-ribonucleoside, beta-D-Ribosylnicotinate  (cytosol)
   Genes: ISG35_07115 or ISG35_06845

11. NadK: NAD kinase (ATP) (NADK), EC 2.7.1.23
   ATP + NAD+ -> ADP + Intracellular proton, H+_c + NADP+, coenzyme II  (cytosol)
   Genes: ISG35_04100

12. NadK: NAD kinase (GTP) (NADK1), EC 2.7.1.23
   Guanosine 5'-triphosphate + NAD+ -> Guanosine 5'-diphosphate + Intracellular proton, H+_c + NADP+, coenzyme II  (cytosol)
   Genes: ISG35_04100

13. NadK: NAD kinase (dATP) (NADK2), EC 2.7.1.23
   dATP, 2'-Deoxyadenosine 5'-triphosphate, Deoxyadenosine 5'-triphosphate, Deoxyadenosine triphosphate + NAD+ -> dADP, 2'-Deoxyadenosine 5'-diphosphate + Intracellular proton, H+_c + NADP+, coenzyme II  (cytosol)
   Genes: ISG35_04100

14. NadD: Nicotinamide-nucleotide adenylyltransferase (NMNAT), EC 2.7.7.1
   ATP + beta-nicotinamide D-ribonucleotide, NMN, Nicotinamide D-ribonucleotide <-> NAD+ + Diphosphate  (cytosol)
   Genes: ISG35_00660

15. Nicotinamide ribonucleotide phosphohydrolase (NMNHYD), EC 3.1.3.5
   water + beta-nicotinamide D-ribonucleotide, NMN, Nicotinamide D-ribonucleotide <-> Phosphate + Nicotinamide-beta-riboside, N-Ribosylnicotinamide  (cytosol)
   Genes: ISG35_07115 or ISG35_06845

16. gap: NADH hydratase (NADHHR)
   water + NADH <-> (6R)-6beta-Hydroxy-1,4,5,6-tetrahydronicotinamide-adenine dinucleotide, (R)-NADHX  (cytosol)
   Genes: ISG35_04770

17. NADHX epimerase (NADHXE), EC 5.1.99.6
   (6S)-6beta-Hydroxy-1,4,5,6-tetrahydronicotinamide-adenine dinucleotide, (S)-NADH-hydrate, (S)-NADHX, (6S)-6-Hydroxy-1,4,5,6-tetrahydronicotinamide-adenine dinucleotide <-> (6R)-6beta-Hydroxy-1,4,5,6-tetrahydronicotinamide-adenine dinucleotide, (R)-NADHX  (cytosol)
   Genes: ISG35_05990

18. gap: NADHP hydratase (NADPHHR)
   water + NADPH <-> (6R)-6beta-Hydroxy-1,4,5,6-tetrahydronicotinamide-adenine dinucleotide phosphate, (R)-NADHPX  (cytosol)
   Genes: ISG35_04770

19. NADPHX epimerase (NADPHXE), EC 5.1.99.6
   (6R)-6beta-Hydroxy-1,4,5,6-tetrahydronicotinamide-adenine dinucleotide phosphate, (R)-NADHPX <-> (6S)-6beta-Hydroxy-1,4,5,6-tetrahydronicotinamide-adenine dinucleotide phosphate, (S)-NADPH-hydrate, (S)-NADPHX  (cytosol)
   Genes: ISG35_05990

20. nnr: NADPHX dehydratase, Bifunctional NAD(P)H-hydrate repair (NADPHXD), EC 4.2.1.136
   ADP + (6S)-6beta-Hydroxy-1,4,5,6-tetrahydronicotinamide-adenine dinucleotide phosphate, (S)-NADPH-hydrate, (S)-NADPHX -> AMP + 2 Intracellular proton, H+_c + NADPH + Phosphate  (cytosol)
   Genes: ISG35_05990

21. nnr: NADHX dehydratase, Bifunctional NAD(P)H-hydrate repair (NADHXD), EC 4.2.1.136
   ADP + (6S)-6beta-Hydroxy-1,4,5,6-tetrahydronicotinamide-adenine dinucleotide, (S)-NADH-hydrate, (S)-NADHX, (6S)-6-Hydroxy-1,4,5,6-tetrahydronicotinamide-adenine dinucleotide -> AMP + 2 Intracellular proton, H+_c + NADH + Phosphate  (cytosol)
   Genes: ISG35_05990